Organism: Xylella fastidiosa (strain 9a5c)

Sub-pathway: AMP from IMP
Step 1 of 2: Adenylosuccinate synthetase, gene purA (XF_0455), UniProt Q9PG47, EC 6.3.4.4
  IMP + L-aspartate + GTP = N(6)-(1,2-dicarboxyethyl)-AMP + GDP + phosphate + 2 H(+) [RHEA:15753]
  Cofactors: Mg(2+)
  Location: Cytoplasm
  Function: Plays an important role in the de novo pathway of purine nucleotide biosynthesis. Catalyzes the first committed step in the biosynthesis of AMP from IMP.
  Evidence for the pathway: by sequence model

Pathway: AMP biosynthesis via de novo pathway (purine metabolism) in Xylella fastidiosa (strain 9a5c).
